Murein Biosynthesis in Escherichia coli O55:H7 str. CB9615
Subsystem of iG2583_1286, a genome-scale metabolic model of Escherichia coli O55:H7 str. CB9615. It holds 15 reactions and 10 genes.

1. Murein polymerizing transglycosylase (MPTG)
   2 Undecaprenyl-diphospho-N-acetylmuramoyl-(N-acetylglucosamine)-L-ala-D-glu-meso-2,6-diaminopimeloyl-D-ala-D-ala [cytosol] → 2 H+ [cytosol] + Two linked disacharide pentapeptide murein units (uncrosslinked, middle of chain) [periplasm] + 2 Undecaprenyl diphosphate [cytosol]
   Genes: (mrcA [G2583_4092] and mviN [G2583_1328]) or (mrcB [G2583_0153] and mviN [G2583_1328]) or (mviN [G2583_1328] and pbpC [G2583_3048])
   MetaNetX MNXR143249

2. Murein L,D-carboxypeptidase (murein5p5p) (periplasm) (MLDCP2App), EC 3.4.17.13
   H2O + Two linked disacharide pentapeptide murein units (uncrosslinked, middle of chain) → D-Alanyl-D-alanine + Two linked disacharide pentapeptide and tripeptide murein units (uncrosslinked, middle of chain)  (periplasm)
   MetaNetX MNXR143239

3. Murein D,D-carboxypeptidase (murein5p3p) (periplasm) (MDDCP5pp), EC 3.4.16.4
   H2O + Two linked disacharide pentapeptide and tripeptide murein units (uncrosslinked, middle of chain) → D-Alanine + Two linked disacharide tetrapeptide and tripeptide murein units (uncrosslinked, middle of chain)  (periplasm)
   Genes: dacA [G2583_0795] or dacB [G2583_3907] or dacC [G2583_1069] or dacD [G2583_2530]
   MetaNetX MNXR143209

4. Murein L,D-carboxypeptidase (murein4p3p) (periplasm) (MLDCP2Bpp), EC 3.4.17.13
   H2O + Two linked disacharide tetrapeptide and tripeptide murein units (uncrosslinked, middle of chain) → D-Alanine + Two linked disacharide tripeptide murein units (uncrosslinked, middle of chain)  (periplasm)
   MetaNetX MNXR143240

5. Murein polymerizing transglycosylase 2 (three linked units) (MPTG2)
   Two linked disacharide pentapeptide murein units (uncrosslinked, middle of chain) [periplasm] + Undecaprenyl-diphospho-N-acetylmuramoyl-(N-acetylglucosamine)-L-ala-D-glu-meso-2,6-diaminopimeloyl-D-ala-D-ala [cytosol] → H+ [cytosol] + Three linked disacharide pentapeptide murein units (uncrosslinked, middle of chain) [periplasm] + Undecaprenyl diphosphate [cytosol]
   Genes: (mrcA [G2583_4092] and mviN [G2583_1328]) or (mrcB [G2583_0153] and mviN [G2583_1328]) or (mviN [G2583_1328] and pbpC [G2583_3048])
   MetaNetX MNXR143250

6. Murein crosslinking transpeptidase 1A:(A2pm->D-ala) (periplasm) (MCTP2App)
   Three linked disacharide pentapeptide murein units (uncrosslinked, middle of chain) → 2 D-Alanine + Three disacharide linked murein units (pentapeptide crosslinked tetrapeptide (A2pm->D-ala) tetrapeptide corsslinked tetrapeptide (A2pm->D-ala)) (middle of chain)  (periplasm)
   Genes: ftsI [G2583_0088] or mrdA [G2583_0798] or mrcA [G2583_4092] or mrcB [G2583_0153]
   MetaNetX MNXR143205

7. Murein D,D-carboxypeptidase (murein5px4px4p) (periplasm) (MDDCP2pp), EC 3.4.16.4
   H2O + Three disacharide linked murein units (pentapeptide crosslinked tetrapeptide (A2pm->D-ala) tetrapeptide corsslinked tetrapeptide (A2pm->D-ala)) (middle of chain) → D-Alanine + Three disacharide linked murein units (tetrapeptide crosslinked tetrapeptide (A2pm->D-ala) & tetrapeptide corsslinked tetrapeptide (A2pm->D-ala)) (middle of chain)  (periplasm)
   Genes: dacA [G2583_0795] or dacB [G2583_3907] or dacC [G2583_1069] or dacD [G2583_2530]
   MetaNetX MNXR143207

8. Murein crosslinking transpeptidase 1A:(A2pm->D-ala) (periplasm) (MCTP1App)
   Two linked disacharide pentapeptide murein units (uncrosslinked, middle of chain) → D-Alanine + Two disacharide linked murein units, pentapeptide crosslinked tetrapeptide (A2pm->D-ala) (middle of chain)  (periplasm)
   Genes: ftsI [G2583_0088] or mrdA [G2583_0798] or mrcB [G2583_0153] or mrcA [G2583_4092]
   MetaNetX MNXR101426

9. Murein L,D-carboxypeptidase (murein5px4p) (periplasm) (MLDCP1App), EC 3.4.17.13
   H2O + Two disacharide linked murein units, pentapeptide crosslinked tetrapeptide (A2pm->D-ala) (middle of chain) → D-Alanyl-D-alanine + Two disacharide linked murein units, tripeptide crosslinked tetrapeptide (A2pm->D-ala) (middle of chain)  (periplasm)
   MetaNetX MNXR143237

10. Murein D,D-carboxypeptidase (murein5px4p) (periplasm) (MDDCP1pp), EC 3.4.16.4
   H2O + Two disacharide linked murein units, pentapeptide crosslinked tetrapeptide (A2pm->D-ala) (middle of chain) → D-Alanine + Two disacharide linked murein units, tetrapeptide corsslinked tetrapeptide (A2pm->D-ala) (middle of chain)  (periplasm)
   Genes: dacA [G2583_0795] or dacB [G2583_3907] or dacC [G2583_1069] or dacD [G2583_2530]
   MetaNetX MNXR143206

11. Murein crosslinking transpeptidase 1B:(A2pm->A2pm) (periplasm) (MCTP1Bpp)
   Two linked disacharide pentapeptide murein units (uncrosslinked, middle of chain) → D-Alanyl-D-alanine + Two disacharide linked murein units, pentapeptide corsslinked tripeptide (A2pm->A2pm) (middle of chain)  (periplasm)
   Genes: mrcB [G2583_0153] or mrcA [G2583_4092]
   MetaNetX MNXR143204

12. Murein L,D-carboxypeptidase (murein5px3p) (periplasm) (MLDCP3App), EC 3.4.17.13
   H2O + Two disacharide linked murein units, pentapeptide corsslinked tripeptide (A2pm->A2pm) (middle of chain) → D-Alanyl-D-alanine + Two disacharide linked murein units, tripeptide crosslinked tripeptide (A2pm->A2pm) (middle of chain)  (periplasm)
   MetaNetX MNXR143241

13. Murein D,D-carboxypeptidase (murein5p5p) (periplasm) (MDDCP3pp), EC 3.4.16.4
   H2O + Two linked disacharide pentapeptide murein units (uncrosslinked, middle of chain) → D-Alanine + Two linked disacharide pentapeptide and tetrapeptide murein units (uncrosslinked, middle of chain)  (periplasm)
   Genes: dacA [G2583_0795] or dacB [G2583_3907] or dacC [G2583_1069] or dacD [G2583_2530]
   MetaNetX MNXR101431

14. Murein D,D-carboxypeptidase (murein5p4p) (periplasm) (MDDCP4pp), EC 3.4.16.4
   H2O + Two linked disacharide pentapeptide and tetrapeptide murein units (uncrosslinked, middle of chain) → D-Alanine + Two linked disacharide tetrapeptide murein units (uncrosslinked, middle of chain)  (periplasm)
   Genes: dacA [G2583_0795] or dacB [G2583_3907] or dacC [G2583_1069] or dacD [G2583_2530]
   MetaNetX MNXR143208

15. Murein L,D-carboxypeptidase (murein4p4p) (periplasm) (MLDCP1Bpp), EC 3.4.17.13
   H2O + Two linked disacharide tetrapeptide murein units (uncrosslinked, middle of chain) → D-Alanine + Two linked disacharide tetrapeptide and tripeptide murein units (uncrosslinked, middle of chain)  (periplasm)
   MetaNetX MNXR143238

Genes: mrcA, mviN, mrcB, pbpC, ftsI, mrdA, dacA, dacB, dacC, dacD